Gluconeogenesis in Yersinia pestis bv. Antiqua (strain Angola)

Class: Carbohydrate biosynthesis

Member: Fructose-1,6-bisphosphatase class 1, gene fbp (YpAngola_A3966), UniProt A9R579, EC 3.1.3.11
  beta-D-fructose 1,6-bisphosphate + H2O = beta-D-fructose 6-phosphate + phosphate [RHEA:11064]
  Cofactors: Mg(2+)
  Location: Cytoplasm
  Evidence for the pathway: by sequence model
Member: Phosphoenolpyruvate carboxykinase (ATP), gene pckA (YpAngola_A3739), UniProt A9R4C2, EC 4.1.1.49
  oxaloacetate + ATP = phosphoenolpyruvate + ADP + CO2 [RHEA:18617]
  Cofactors: Mn(2+)
  Location: Cytoplasm
  Evidence for the pathway: by sequence model
Member: Glucose-6-phosphate isomerase, gene pgi (YpAngola_A3918), UniProt A9R536, EC 5.3.1.9
  alpha-D-glucose 6-phosphate = beta-D-fructose 6-phosphate [RHEA:11816]
  Location: Cytoplasm
  Function: Catalyzes the reversible isomerization of glucose-6-phosphate to fructose-6-phosphate.
  Evidence for the pathway: by sequence model
Member: Triosephosphate isomerase, gene tpiA (YpAngola_A0095), UniProt A9R6B0, EC 5.3.1.1
  D-glyceraldehyde 3-phosphate = dihydroxyacetone phosphate [RHEA:18585]
  Location: Cytoplasm
  Function: Involved in the gluconeogenesis. Catalyzes stereospecifically the conversion of dihydroxyacetone phosphate (DHAP) to D-glyceraldehyde-3-phosphate (G3P).
  Evidence for the pathway: by sequence model
